Organism: Homo sapiens
Source: DisGeNet, disease

Members (74):
1. ACHE, ACSL6, ADORA2A, AK5, AKT1, AOAH, ARRB2, ASTN2, BDNF, CCHCR1, CD55, CDH13, COL28A1, COMT, CSMD1, CUBN, CYP2D6, DCSTAMP, DRD1, DRD2, DRD3, DRD4, EPHX1, FHIT, FKBP15, FOS, GABRG2, GDNF, GRM2, GSTM1, GSTP1, GSTT1, HS3ST4, HTR1B, HTR3A, HTR6, LARGE1, LINGO2, MAP2K5, MTARC1, MTARC2, MYO5B, NOS1, NPY1R, NRG1, OPRM1, PCOLCE2, PDE4B, PDE4D, PDE6C
2. PDYN, PICK1, PLAT, POU5F1, PRDM2, PRKG1, PROKR2, PSD3, RALY, RAPGEF5, RELA, RGS17, SERPINA5, SGCZ, SH3RF3, SLC6A3, SLC6A4, SLC6A9, SMYD3, SNCA, TRPM3, USP48, ZNF385D, ZNF423

Category: Amphetamine Addiction